physapubescin B
Homo sapiens, Comparative Toxicogenomics Database, MeSH C586240

Physapubescin B results in decreased expression of protein:
- CCND1, MYC, XIAP (PMID 33035574)

Physapubescin B results in increased phosphorylation of protein:
- EGFR, MAPK1, MAPK3 (PMID 33035574)

Physapubescin B results in increased expression of protein modified form:
- CASP3, CASP9 (PMID 33035574)

Physapubescin B results in increased cleavage of protein:
- PARP1 (PMID 33035574)

Interactions in context:
- trametinib promotes the reaction [physapubescin B results in increased expression of CASP3 protein modified form] (PMID 33035574)
- trametinib promotes the reaction [physapubescin B results in increased expression of CASP9 protein modified form] (PMID 33035574)
- physapubescin B inhibits the reaction [IL11 protein results in increased phosphorylation of STAT3 protein] (PMID 33035574)
- trametinib inhibits the reaction [physapubescin B results in increased phosphorylation of MAPK1 protein] (PMID 33035574)
- trametinib inhibits the reaction [physapubescin B results in increased phosphorylation of MAPK3 protein] (PMID 33035574)
- trametinib promotes the reaction [physapubescin B results in increased cleavage of PARP1 protein] (PMID 33035574)
- physapubescin B binds to and results in decreased phosphorylation of and results in decreased activity of STAT3 protein (PMID 33035574)
- physapubescin B inhibits the reaction [trametinib results in increased phosphorylation of STAT3 protein] (PMID 33035574)

Effects on cell and tissue processes:
- physapubescin B inhibits the reaction [trametinib results in increased negative regulation of cell population proliferation], in Stomach, Cell Line, Tumor (PMID 33035574)
- physapubescin B results in increased negative regulation of cell population proliferation, in Stomach, Cell Line, Tumor (PMID 33035574)
- physapubescin B results in increased positive regulation of apoptotic process, in Stomach, Cell Line, Tumor (PMID 33035574)
- trametinib promotes the reaction [physapubescin B results in increased positive regulation of apoptotic process], in Stomach, Cell Line, Tumor (PMID 33035574)
- physapubescin B results in increased response to antineoplastic agent, in Stomach, Cell Line, Tumor, Heterografts (PMID 33035574)
- physapubescin B results in increased response to antineoplastic agent, in Stomach, Cell Line, Tumor (PMID 33035574)
- [physapubescin B results in increased response to antineoplastic agent] which results in increased susceptibility to trametinib, in Stomach, Cell Line, Tumor, Heterografts (PMID 33035574)
- [physapubescin B results in increased response to antineoplastic agent] which results in increased susceptibility to trametinib, in Stomach, Cell Line, Tumor (PMID 33035574)
